Development of the IgE+ B-cell repertoire
IgE repertoire and immunological memory: compartmental regulation and antibody function. Hannah J Gould, et al. Int Immunol. 2018 Sep;30(9):403-412. PMC6116883, F1

Development of the IgE+ B-cell repertoire. Top-left: the primary repertoire of early B cells in the bone marrow acquires combinatorial and junctional diversity (shown in the box) through V(D)J recombination (only IgH illustrated), random paring of IgH with IgL (λ or κ) chains and N/P nucleotide editing at the CDR-H3 junctions (corresponding to the purple circle). Bottom-left: following activation by allergen in the periphery, GC B cells in the dark zone undergo clonal expansion and SHM. In the light zone, GC B cells can undergo CSR to IgE in two pathways: (1: green arrow) direct switching from IgM+ precursors or (2: blue arrow) sequential switching via IgG+ or IgA+ intermediates; the second pathway may occur outside lymphoid tissues, such as the ectopic GC in mucosal tissues. Following antigen selection in the presence of TFH cells and fDCs in the GC light zone, B cells are selected to either cycle in the GC for further affinity maturation (the red dotted paths) or differentiate into memory B cells and antibody-secreting cells (plasmablasts→plasma cells); unselected B cells undergo apoptosis. Bottom-right: IgE antibodies secreted from plasma cells can sensitize mast cells or antigen-presenting cells (APCs), i.e. DCs via FcεI and B cells via FcεII or CD23 (not shown). Cross-linking of IgE via FcεRI on mast cells induces degranulation of mast cells and release of histamine, proteases and metabolites that collectively effect the symptoms of allergy. Four antibody isotypes are coloured red for IgM, blue for IgA, purple for IgG and green for IgE. Selection processes are indicated ‘S’ in red for affinity-based selection in the GC and ‘S’ in grey for selection against non-autoreactive functional BCRs of the preimmune repertoire.
